solute carrier family 7 (cationic amino acid transporter), member 1
KEGG ortholog K13863
Symbol: SLC7A1, ATRC1

Pathways:
* MicroRNAs in cancer (map05206)

Functional classification:
* KEGG Orthology (KO) > Brite Hierarchies > Protein families: signaling and cellular processes > Transporters
* Transporters > Solute carrier family (SLC) > SLC7: Cationic amino acid transporter/glycoprotein-associated

Genes in model organisms:
* Homo sapiens (human): SLC7A1
* Mus musculus (house mouse): Slc7a1
* Arabidopsis thaliana (thale cress): CAT2, CAT4, CAT3
* Rattus norvegicus (rat): Slc7a1
* Danio rerio (zebrafish): slc7a1b, slc7a1a
* Oryza sativa japonica (Japanese rice): 4333602, 4348708, 4352828

Cross-references:
* TC: 2.A.3.3.1 2.A.3.3.9

References:
* Yoshimoto T et al. Molecular cloning and characterization of a novel human gene homologous to the murine ecotropic retroviral receptor. Virology 185:10-7 (1991) PMID:1718082
